biochanin A
Carassius auratus, Comparative Toxicogenomics Database, MeSH C004541

Biochanin A results in increased activity of protein:
- ESR1 (PMID 18980245)
